Tyrosine, Tryptophan, and Phenylalanine Metabolism in Escherichia coli 536
Subsystem of iECP_1309, a genome-scale metabolic model of Escherichia coli 536. It holds 23 reactions and 24 genes.

1. 3-deoxy-D-arabino-heptulosonate 7-phosphate synthetase, EC 2.5.1.54
   D-Erythrose 4-phosphate + H2O + Phosphoenolpyruvate => 2-Dehydro-3-deoxy-D-arabino-heptonate 7-phosphate + Phosphate  (cytosol)
   Genes: ECP_2602 or ECP_0765 or ECP_1652

2. 3-dehydroquinate synthase, EC 4.2.3.4
   2-Dehydro-3-deoxy-D-arabino-heptonate 7-phosphate => 3-Dehydroquinate + Phosphate  (cytosol)
   Genes: ECP_3475

3. 3-dehydroquinate dehydratase, irreversible, EC 4.2.1.10
   3-Dehydroquinate => 3-Dehydroshikimate + H2O  (cytosol)
   Genes: ECP_1640

4. Shikimate dehydrogenase, EC 1.1.1.25, 1.1.1.282
   3-Dehydroshikimate + H+ + NADPH <=> NADP+ + Shikimate  (cytosol)
   Genes: ECP_1639 or ECP_3369

5. Shikimate kinase, EC 2.7.1.71
   ATP + Shikimate => ADP + H+ + Shikimate 5-phosphate  (cytosol)
   Genes: ECP_3476 or ECP_0447

6. 3-phosphoshikimate 1-carboxyvinyltransferase, EC 2.5.1.19
   Phosphoenolpyruvate + Shikimate 5-phosphate <=> 5-O-(1-Carboxyvinyl)-3-phosphoshikimate + Phosphate  (cytosol)
   Genes: ECP_0919

7. Chorismate synthase, EC 4.2.3.5
   5-O-(1-Carboxyvinyl)-3-phosphoshikimate => Chorismate + Phosphate  (cytosol)
   Genes: ECP_2368

8. Anthranilate synthase, EC 4.1.3.27
   Chorismate + L-Glutamine => Anthranilate + L-Glutamate + H+ + Pyruvate  (cytosol)
   Genes: ECP_1311 and ECP_1312

9. Acetyl-CoA:anthranilate acetyltransferase
   Acetyl-CoA + Anthranilate => N-Acetylanthranilate + CoA  (cytosol)
   Genes: ECP_1465

10. Anthranilate phosphoribosyltransferase, EC 2.4.2.18
   Anthranilate + 5-Phospho-alpha-D-ribose 1-diphosphate => Diphosphate + N-(5-Phospho-D-ribosyl)anthranilate  (cytosol)
   Genes: ECP_1311

11. Phosphoribosylanthranilate isomerase (irreversible), EC 5.3.1.24
   N-(5-Phospho-D-ribosyl)anthranilate => 1-(2-Carboxyphenylamino)-1-deoxy-D-ribulose 5-phosphate  (cytosol)
   Genes: ECP_1310

12. Indole-3-glycerol-phosphate synthase, EC 4.1.1.48
   1-(2-Carboxyphenylamino)-1-deoxy-D-ribulose 5-phosphate + H+ => C'-(3-Indolyl)-glycerol 3-phosphate + CO2 + H2O  (cytosol)
   Genes: ECP_1310

13. Tryptophan synthase (indoleglycerol phosphate), EC 4.2.1.20
   C'-(3-Indolyl)-glycerol 3-phosphate + L-Serine => Glyceraldehyde 3-phosphate + H2O + L-Tryptophan  (cytosol)
   Genes: ECP_1308 and ECP_1309

14. Tryptophanase (L-tryptophan), EC 4.1.99.1
   H2O + L-Tryptophan <=> Indole + Ammonium + Pyruvate  (cytosol)
   Genes: ECP_3908

15. Tryptophan synthase (indole), EC 4.2.1.122, 4.2.1.20
   Indole + L-Serine => H2O + L-Tryptophan  (cytosol)
   Genes: ECP_1308 and ECP_1309

16. Tryptophan synthase (indoleglycerol phosphate), EC 4.1.2.8, 4.2.1.20
   C'-(3-Indolyl)-glycerol 3-phosphate => Glyceraldehyde 3-phosphate + Indole  (cytosol)
   Genes: ECP_1308 and ECP_1309

17. Phenylalanine transaminase, EC 2.6.1.57, 2.6.1.5, 2.6.1.9, 2.6.1.1
   2-Oxoglutarate + L-Phenylalanine <=> L-Glutamate + Phenylpyruvate  (cytosol)
   Genes: ECP_4273 or ECP_0939 or ECP_3963

18. Tyrosine transaminase, EC 2.6.1.57, 2.6.1.5, 2.6.1.9, 2.6.1.1
   2-Oxoglutarate + L-Tyrosine <=> 3-(4-Hydroxyphenyl)pyruvate + L-Glutamate  (cytosol)
   Genes: ECP_4273 or ECP_0939

19. Chorismate mutase, EC 5.4.99.5
   Chorismate => Prephenate  (cytosol)
   Genes: ECP_2600 or ECP_2601

20. Prephenate dehydrogenase, EC 1.3.1.12
   NAD+ + Prephenate => 3-(4-Hydroxyphenyl)pyruvate + CO2 + NADH  (cytosol)
   Genes: ECP_2601

21. Prephenate dehydratase, EC 4.2.1.91, 4.2.1.51
   H+ + Prephenate => CO2 + H2O + Phenylpyruvate  (cytosol)
   Genes: ECP_2600

22. Quinate dehydrogenase, EC 1.1.1.24, 1.1.1.282
   NAD+ + Quinate <=> 3-Dehydroquinate + 2 H+ + NADH  (cytosol)
   Genes: ECP_1639

23. Phospho-L-tyrosine phosphatase (periplasmic)
   H2O + Phosphotyrosine => Phosphate + L-Tyrosine  (periplasm)
   Genes: ECP_4283